IGFBP3 (Homo sapiens): relations recorded in Comparative Toxicogenomics Database
This database curates links between chemicals and genes. Its gene-to-gene pairs are inferred by rule, often only because both genes are linked to the same chemical, so the cited papers may not show a direct effect.

IGFBP3 changes the state of PTK2 [PMID 16000583].
IGFBP3 has its expression controlled by HIF1A [PMID 20042640]; HMOX1 [PMID 18200630]; INS [PMID 28628672]; MT1L [PMID 15866122]; NAT10 [PMID 35877022]; NOG [PMID 27188386]; NR1I2 [PMID 21127053]; TGFB1 [PMID 30165855]; TGFBR2 [PMID 29108245].
IGFBP3 has its state changed by ABCB1 [PMID 15112361, 16898267]; ADCYAP1 [PMID 15809018, 19926922]; ADCYAP1R1 [PMID 15809018, 19926922]; ADIPOQ [PMID 15809018, 19081562]; AKR1C3 [PMID 15809018, 16263811, 16368782, 19010312, 20036328]; AKR1C4 [PMID 15809018, 21570127]; ALPP [PMID 1495895, 16368782]; AR [PMID 16368782, 22107839]; BMP15 [PMID 15809018, 22366471]; BMP2 [PMID 15809018, 20639315, 23313114]; CGA [PMID 15809018, 16368782, 19501113, 20378682, 20926582, 21737371 and 1 more]; CGB3 [PMID 2544411, 7589908, 7655650, 8263139, 11559018, 12207160 and 21 more]; CGB5 [PMID 2544411, 7589908, 7655650, 8263139, 11559018, 12207160 and 21 more]; CGB8 [PMID 2544411, 7589908, 7655650, 8263139, 11559018, 12207160 and 21 more]; COMT [PMID 15288375, 15809018]; CRH [PMID 15809018, 17170093]; CX3CL1 [PMID 15809018, 18292196]; CYP11A1 [PMID 11502818, 15809018, 15819722]; CYP11B2 [PMID 12783697, 16368782]; CYP17A1 [PMID 15562394, 15640159, 15666818, 15934942, 16030167, 16368782 and 3 more]; CYP19A1 [PMID 9435150, 15809018, 16024248, 16030167, 16054388, 16368782 and 6 more]; CYP1A1 [PMID 15809018, 31374317]; CYP2C19 [PMID 9714305, 15809018]; ESR1 [PMID 15809018, 16061840]; ESRRA [PMID 15809018, 20351196].
IGFBP3 has its state changed by F2 [PMID 8817670, 11739083, 12379487, 12466191, 15809018, 17047378 and 1 more]; F2R [PMID 15809018, 22207716]; F2RL3 [PMID 15809018, 22207716]; FGF8 [PMID 15809018]; FGF9 [PMID 15809018, 22798350, 22872763]; FSHB [PMID 7655650, 8263139, 15809018, 16368782, 17028438, 17099214 and 25 more]; GDF9 [PMID 15809018, 22366471]; GNRH1 [PMID 15809018, 19261682]; GSTA1 [PMID 15809018, 23650189]; GSTA3 [PMID 15809018, 18426392, 23650189]; HSD17B1 [PMID 15809018, 16054388, 16368782, 18855374]; HSD17B12 [PMID 15809018, 16166196, 17280614, 17641292]; HSD17B2 [PMID 15809018, 16054388, 16368782]; HSD17B3 [PMID 16368782, 17071532, 17158782]; HSD17B4 [PMID 15809018, 16054388, 16368782]; HSD17B7 [PMID 15809018, 16054388]; HSD3B1 [PMID 15809018, 16054388, 16368782]; IGF1 [PMID 15809018, 17656051, 19081562, 21239528, 21315524, 21885231 and 4 more]; IGF2 [PMID 15809018, 24055520]; LEP [PMID 15809018, 19849856]; LEPR [PMID 15809018, 19849856]; LHB [PMID 2667955, 6430271, 7589908, 8263139, 11466222, 15809018 and 16 more]; MTNR1B [PMID 16368782, 20207350]; NAMPT [PMID 15809018, 23315983]; NOG [PMID 15809018, 20639315].
IGFBP3 has its state changed by NR5A1 [PMID 15809018, 20045459]; PAEP [PMID 15809018, 15852231]; PAPPA [PMID 15809018, 20130263]; POMC [PMID 15809018, 19489000, 21332028]; PRL [PMID 956353, 2943108, 8977754, 9334596, 12650681, 15809018 and 1 more]; RAD50 [PMID 15809018, 21520325]; SLC22A1 [PMID 16898267, 24947867]; SLCO1A2 [PMID 16898267, 24947867]; SLCO1B1 [PMID 16898267, 24947867]; SLCO1B3 [PMID 16898267, 24947867]; SLCO2A1 [PMID 16898267, 24947867]; SLCO2B1 [PMID 16898267, 24947867]; SLCO5A1 [PMID 16898267, 24947867]; SMAD2 [PMID 15809018]; SMAD3 [PMID 15809018]; STS [PMID 16054388, 16368782]; SULT1E1 [PMID 15809018]; TGFB1 [PMID 15809018, 18511507, 18635743]; TNF [PMID 15809018, 16030167, 16891052, 19092986]; VIP [PMID 15809018, 19926922].
IGFBP3 is affected by 1-naphthyl isothiocyanate [PMID 27344345]; 17alpha-ethynylestradiol [PMID 10843175, 12655037, 15834898, 16140622, 16174780, 17351261 and 4 more]; 17beta-estradiol [PMID 10843175, 12154049, 15809018, 15855258, 15972882, 17404688 and 12 more]; 17beta-hydroxy-17-methylestra-4,9,11-trien-3-one [PMID 16825320]; 17beta-hydroxy-5alpha-androstan-3-one [PMID 16368782, 16825320]; 2,2',4,4',5,5'-hexachlorobiphenyl [PMID 20638727, 22262711, 31923581]; 2,2',4,4'-Tetrabromodiphenyl ether [PMID 31326446]; 2,3,7,8-tetrachlorodibenzodioxine [PMID 16054898, 16054899, 16480812, 18691609, 19619570, 19770486 and 13 more]; 2-methylcholine [PMID 21179406]; 3,3',4,4',5-pentachlorobiphenyl [PMID 22262711]; 3,3',4,4'-tetrachlorobiphenyl [PMID 20638727]; 3,3',5,5'-tetrabromobisphenol A [PMID 25172293, 31326446]; 3,4-dichloroaniline [PMID 24172598]; 3-isobutyl-1-methyl-7H-xanthine [PMID 28628672]; 4,4'-sulfonyldiphenol [PMID 27685785]; 5-aza-2'-deoxycytidine [PMID 16367923, 16505122, 19151715, 19215824]; 9-cis-retinoic acid [PMID 15994153, 16760641]; Archazolid B [PMID 25218289]; Arsenic [PMID 25304211, 31739468]; Arsenic Trioxide [PMID 27430728]; Copper [PMID 19747488, 26293553, 30911355]; Delta(9)-tetrahydrocannabinol [PMID 29691375]; Didecyldimethylammonium [PMID 32763356]; FREE Fe [PMID 31739468]; Iron [PMID 31739468].
IGFBP3 is affected by LY294002 [PMID 12710931, 16682453]; Lactic Acid [PMID 30851411]; N(alpha)-methyl-L-tryptophan [PMID 31054353]; N-Nitrosopyrrolidine [PMID 32234424]; N-methyl-4-phenylpyridinium; N-nitrosodiethylamine [PMID 19638242, 21527772]; Resveratrol [PMID 12154049, 25866375]; S-(1,2-dichlorovinyl)-L-cysteine [PMID 33725128, 35811015]; Selenium [PMID 15318950, 18997278]; Tetrachlorobisphenol A [PMID 31326446]; U0126 [PMID 12710931]; Zinc deficiency [PMID 19913001]; afimoxifene [PMID 12154049]; aflatoxin B1 [PMID 15890375, 19770486, 20106945, 21641981, 27153756, 28943387]; aldehyde [PMID 25014914]; all-trans-4-oxoretinoic acid [PMID 15982314]; all-trans-retinoic acid [PMID 15982314, 16012519, 16480812, 16604517, 16951191, 21934132 and 1 more]; aluminium sulfate (anhydrous) [PMID 7685579]; ampicillin [PMID 21632981]; aristolochic acid A [PMID 33212167]; azathioprine [PMID 22623647]; benzo[a]pyrene [PMID 19152381, 19770486, 20106945, 20127859, 21632981, 21871943 and 6 more]; beta-naphthoflavone [PMID 32151702]; bicalutamide [PMID 16368782, 16847815]; bilirubin IXalpha [PMID 20196124].
IGFBP3 is affected by bis(2-ethylhexyl) phthalate [PMID 31163220]; bisphenol A [PMID 20170705, 21786754, 32145629, 36828454]; bucladesine [PMID 20823114]; butanal [PMID 26079696]; cadmium atom [PMID 29741670]; cadmium dichloride [PMID 26472689]; calcitriol [PMID 15955619, 16825320]; carbamazepine [PMID 24752500]; chelator [PMID 30911355]; cisplatin [PMID 16061661, 21532991, 27392435]; cobalt dichloride [PMID 16682453]; copper(II) oxide [PMID 22077320]; curcumin [PMID 16101141, 17499312, 18299980, 21594647, 27430728]; cyclosporin A [PMID 16682453, 20106945, 25562108, 27989131]; cytarabine [PMID 21198554]; decabromodiphenyl ether [PMID 31326446]; dehydroepiandrosterone [PMID 16368782]; dexamethasone [PMID 25047013, 28628672]; diallyl trisulfide [PMID 34995734]; diclofenac [PMID 24752500]; dioxygen [PMID 20042640, 26516004]; diuron [PMID 24172598]; dorsomorphin [PMID 27188386]; doxorubicin [PMID 28940058, 29803840]; entinostat [PMID 26272509, 27188386].
IGFBP3 is affected by ethanol [PMID 15963989, 28763032, 29361514]; flutamide [PMID 16368782]; fonofos [PMID 22847954]; fulvestrant [PMID 31601247]; gemcitabine [PMID 20103597]; genistein [PMID 15955619, 23019147, 26865667]; graphene oxide [PMID 33219560]; hexachlorobenzene [PMID 31923581]; hydroquinone [PMID 31256213]; indometacin [PMID 28628672]; iron dichloride [PMID 35984750]; isoflavones [PMID 16365062]; isotretinoin [PMID 18769122]; leflunomide [PMID 28988120]; levonorgestrel [PMID 19074003]; lipopolysaccharide [PMID 35811015]; medroxyprogesterone acetate [PMID 20823114]; mercury dibromide [PMID 26272509, 27188386]; methotrexate [PMID 17379860, 21678067]; methylarsonous acid [PMID 24625837]; methylmercury chloride [PMID 26272509]; mifepristone [PMID 17584828]; mono(2-ethylhexyl) phthalate [PMID 36695872]; nickel atom [PMID 25583101]; nickel dichloride [PMID 21455298].
IGFBP3 is affected by nickel subsulfide [PMID 12760830]; oxaliplatin [PMID 17762391]; ozone [PMID 23033980]; p-chloromercuribenzoic acid [PMID 26272509, 27188386]; panobinostat [PMID 26272509]; paracetamol [PMID 29067470]; parathion [PMID 22847954]; pentanal [PMID 26079696]; perfluorononanoic acid [PMID 32588087]; perfluorooctane-1-sulfonic acid [PMID 31923581]; perfluorooctanoic acid [PMID 25868421, 31923581]; phenobarbital [PMID 19159669, 23091169]; progesterone [PMID 15809018, 17404688, 18070364, 20660070]; propanal [PMID 26079696]; quercetin [PMID 16898267, 17103110, 20658310, 21632981]; quinolin-8-ol [PMID 21632981]; raloxifene hydrochloride [PMID 15855258, 16912660]; rifampicin [PMID 21127053]; silicon dioxide [PMID 25351596, 25895662]; sirolimus [PMID 16682453]; sirtinol [PMID 22495798]; sodium arsenate [PMID 12727804]; sodium arsenite [PMID 12727804, 25199682, 29301061, 29361514, 32531574, 32844245 and 1 more]; succimer [PMID 26378955]; sunitinib [PMID 31533062].
IGFBP3 is affected by tamibarotene [PMID 10766424]; tamoxifen [PMID 16847815]; taurine [PMID 16579726]; temozolomide [PMID 31758290]; terbufos [PMID 22847954]; tert-butyl hydroperoxide [PMID 15336504, 15963989]; testosterone [PMID 16368782]; testosterone undecanoate [PMID 19074003]; thalidomide [PMID 15939924]; thapsigargin [PMID 22378314]; trichostatin A [PMID 16505122, 26272509]; triclosan [PMID 30510588]; tris(2-butoxyethyl) phosphate [PMID 29024780]; troglitazone [PMID 19140230]; tunicamycin [PMID 15277511, 22378314]; urethane [PMID 28818685]; valproic acid [PMID 21427059, 23527032, 24383497, 24896083, 28001369]; vandetanib [PMID 16052530]; zearalenone [PMID 28965971, 36828454]; zebularine [PMID 16505122].
IGFBP3 is in a complex with AR; RARB.